(3R)-hydroxy-(19Z,22Z,25Z,28Z,31Z)-tetratriacontapentaenoyl-CoA = (2E,19Z,22Z,25Z,28Z,31Z)-tetratriacontahexaenoyl-CoA + H2O
Rhea reaction RHEA:39535

Participants:
- (3R)-hydroxy-(19Z,22Z,25Z,28Z,31Z)-tetratriacontapentaenoyl-CoA [(3R,19Z,22Z,25Z,28Z,31Z)-3-hydroxytetratriacontapentaenoyl-CoA(4−)]: CHEBI:76475; formula C55H88N7O18P3S, charge -4; SMILES CC/C=C\C/C=C\C/C=C\C/C=C\C/C=C\CCCCCCCCCCCCCCC[C@@H](O)CC(=O)SCCNC(=O)CCNC(=O)[C@H](O)C(C)(C)COP(=O)([O-])OP(=O)([O-])OC[C@H]1O[C@@H](n2cnc3c(N)ncnc32)[C@H](O)[C@@H]1OP(=O)([O-])[O-]
- (2E,19Z,22Z,25Z,28Z,31Z)-tetratriacontahexaenoyl-CoA [(2E,19Z,22Z,25Z,28Z,31Z)-tetratriacontahexaenoyl-CoA(4−)]: CHEBI:76476; formula C55H86N7O17P3S, charge -4; SMILES CC/C=C\C/C=C\C/C=C\C/C=C\C/C=C\CCCCCCCCCCCCCCC/C=C/C(=O)SCCNC(=O)CCNC(=O)[C@H](O)C(C)(C)COP(=O)([O-])OP(=O)([O-])OC[C@H]1O[C@@H](n2cnc3c(N)ncnc32)[C@H](O)[C@@H]1OP(=O)([O-])[O-]
- H2O [water]: CHEBI:15377; formula H2O, charge 0; SMILES O
Reaction SMILES (left to right): CC/C=C\C/C=C\C/C=C\C/C=C\C/C=C\CCCCCCCCCCCCCCC[C@@H](O)CC(=O)SCCNC(=O)CCNC(=O)[C@H](O)C(C)(C)COP(=O)([O-])OP(=O)([O-])OC[C@H]1O[C@@H](N2C=NC3=C2N=CN=C3N)[C@H](O)[C@@H]1OP(=O)([O-])[O-]>>CC/C=C\C/C=C\C/C=C\C/C=C\C/C=C\CCCCCCCCCCCCCCC/C=C/C(=O)SCCNC(=O)CCNC(=O)[C@H](O)C(C)(C)COP(=O)([O-])OP(=O)([O-])OC[C@H]1O[C@@H](N2C=NC3=C2N=CN=C3N)[C@H](O)[C@@H]1OP(=O)([O-])[O-].[H]O[H]
Status: approved, chemically balanced.
Gene Ontology function: GO:0080023 (2E)-enoyl-CoA hydratase activity
Specific form of: a (3R)-3-hydroxyacyl-CoA = a (2E)-enoyl-CoA + H2O (RHEA:26526)

Literature: PMID:18554506
